smtlb (ZFIN:ZDB-GENE-060123-1)
Organism: Danio rerio
Type: Gene Ontology causal activity model

Annotated activities:
- smtlb acts causally upstream of or within pigment granule aggregation in cell center [direct assay: PMID 16259984]
- smtlb acts causally upstream of or within response to peptide hormone [direct assay: PMID 16259984]